MNXR100319: Glycerol 2-phosphate exchange

Reaction: glycerol 2-phosphate (MNXM2527) [side 1] = glycerol 2-phosphate (MNXM2527) [side 2]
Mass and charge balanced. Transport between compartments.
Compounds:
- glycerol 2-phosphate (MNXM2527; chebi:58083), C3H7O6P, charge -2, SMILES O=P([O-])([O-])OC(CO)CO

The same reaction in each source database:
- BiGG EX_glyc2p_e (Glycerol 2-phosphate exchange): Glycerol 2-phosphate [model boundary] = Glycerol 2-phosphate [extracellular]
- BiGG GLYC2Ptex (Glycerol-2-phosphate transport via diffusion (extracellular to periplasm)): Glycerol 2-phosphate [periplasm] = Glycerol 2-phosphate [extracellular]
- ModelSEED rxn08640 (Glycerol-2-phosphate transport via diffusion (extracellular to periplasm); GLYC2Ptex; Glycerol-2-phosphate transport via diffusion): Glycerol 2-phosphate [inside] = Glycerol 2-phosphate [outside]
